Organism: Bacillus subtilis subsp. subtilis str. 168
Source: Abasy Atlas
Method: natural decomposition of the regulatory network into locally independent modules

Genes:
- xylA: xylose isomerase
- xylB: xylulose kinase
- xylR: transcriptional regulator
- xynB: beta-xylosidase
- ynaJ

Regulatory module: Module M120: D-xylose metabolic process
Enriched processes: D-xylose metabolic process (GO:0042732, q = 3.8e-07); xylan catabolic process (GO:0045493, q = 4.6e-02)
